Relations of Homo sapiens hypoglycin B in HumanCyc, through Pathway Commons
The pairs below are inferred automatically from reactions and complexes. Any citations are for those, not for the pair itself.

hypoglycin B is produced from (2S,4S)-hypoglycin A; glutathionate(1-).